3-Methylguanine
KEGG compound C02230
Also called: 2-Amino-3,7-dihydro-3-methyl-6H-purin-6-one

Properties
- Formula: C6H7N5O
- Exact mass: 165.0651
- Mol weight: 165.15

Cross-references
- CAS: 2958-98-7
- PubChem: 5294
- NIKKAJI: J101.565F
